Pathway figure: Occurrence of urea-based soluble epoxide hydrolase inhibitors from the plants in the order Brassicales
Paper: Occurrence of urea-based soluble epoxide hydrolase inhibitors from the plants in the order Brassicales. Seiya Kitamura, et al. PLoS One. 2017;12(5):e0176571. PMC5417501, F7

Caption: . Proposed biosynthetic pathway of 1, 3-dibenzylurea derivatives.
